Organism: Streptococcus thermophilus (strain ATCC BAA-250 / LMG 18311)

Sub-pathway: chorismate from D-erythrose 4-phosphate and phosphoenolpyruvate
Step 2 of 7: 3-dehydroquinate synthase, gene aroB (stu0640), UniProt Q5M556, EC 4.2.3.4
  7-phospho-2-dehydro-3-deoxy-D-arabino-heptonate = 3-dehydroquinate + phosphate [RHEA:21968]
  Cofactors: Co(2+), Zn(2+), NAD(+)
  Location: Cytoplasm
  Function: Catalyzes the conversion of 3-deoxy-D-arabino-heptulosonate 7-phosphate (DAHP) to dehydroquinate (DHQ).
  Evidence for the pathway: by sequence model
Step 3 of 7: 3-dehydroquinate dehydratase, gene aroD (stu0638), UniProt Q5M558, EC 4.2.1.10
  3-dehydroquinate = 3-dehydroshikimate + H2O [RHEA:21096]
  Evidence for the pathway: by sequence model
Step 6 of 7: 3-phosphoshikimate 1-carboxyvinyltransferase, gene aroA (stu0645), UniProt Q5M551, EC 2.5.1.19
  3-phosphoshikimate + phosphoenolpyruvate => 5-O-(1-carboxyvinyl)-3-phosphoshikimate + phosphate [RHEA:21256]
  Location: Cytoplasm
  Evidence for the pathway: by sequence model
Step 7 of 7: Chorismate synthase, gene aroC (stu0641), UniProt Q5M555, EC 4.2.3.5
  5-O-(1-carboxyvinyl)-3-phosphoshikimate = chorismate + phosphate [RHEA:21020]
  Cofactors: FMNH2
  Function: Catalyzes the anti-1,4-elimination of the C-3 phosphate and the C-6 proR hydrogen from 5-enolpyruvylshikimate-3-phosphate (EPSP) to yield chorismate, which is the branch point compound that serves as the starting substrate for the three terminal pathways of aromatic amino acid biosynthesis. This reaction introduces a second double bond into the aromatic ring system.
  Evidence for the pathway: by sequence model

Pathway: chorismate biosynthesis (metabolic intermediate biosynthesis) in Streptococcus thermophilus (strain ATCC BAA-250 / LMG 18311).
